Class: G protein-coupled receptor

Ligands:
1. Endogenous: INSL5 [Insl5] (agonist, full agonist; pIC50 9.2-9.3; mouse; PMID 24188028, 26824523, 27888281)
2. Endogenous: INSL5 [INSL5] (agonist, full agonist; pEC50 7.0-8.9; human; PMID 15525639, 18682868, 29535183)
3. Endogenous: INSL5 [INSL5] (agonist, full agonist; pIC50 8.0-9.8; human; PMID 15525639, 22257012, 24188028, 26824523, 29535183, 31780677, 26661035, 25043977)
4. Endogenous: INSL5 [Insl5] (agonist, full agonist; pKi 8.5-8.8; mouse; PMID 24188028, 26824523)
5. Endogenous: INSL5 [INSL5] (agonist, full agonist; pKi 7.3-8.8; human; PMID 15525639, 22257012, 18582868, 24188028, 26824523, 31780677, 26661035)
6. Endogenous: relaxin-3 [RLN3] (agonist, full agonist; pKi 8.8-8.8; human; PMID 17606621, 18582868)
7. Endogenous: relaxin-3 [RLN3] (agonist, full agonist; pIC50 8.8-9.0; human; PMID 17606621, 31780677, 27888281)
8. Endogenous: relaxin-3 [RLN3] (agonist, full agonist; pKi 9.0; human; PMID 14522967, 31780677)
9. ΔR3/I5 (agonist; pKi 8.3; human; PMID 31780677)
10. A13:B7-24-GG (agonist; pEC50 8.9; human; PMID 39568362)
11. DC591053 (agonist; pKi 6.9; human; PMID 36717591)
12. INSL5 [Insl5] (agonist, full agonist; pEC50 7.8-9.4; mouse; PMID 27243554, 27888281)
13. INSL5 [INSL5] (agonist, full agonist; pEC50 7.0-7.7; human; PMID 27243554)
14. INSL5 amide (human) (agonist, full agonist; pIC50 7.5; human; PMID 21866895)
15. INSL5 amide (human) (agonist, full agonist; pKi 5.0-6.9; human; PMID 21866895, 26661035)
16. INSL5 amide (mouse) (agonist, full agonist; pKi 7.1; mouse; PMID 21866895)
17. INSL5 amide (mouse) (agonist, full agonist; pIC50 6.8; mouse; PMID 21866895)
18. INSL5 analogue 13 (agonist; pIC50 7.7; human; PMID 31780677)
19. INSL5 analogue 13 (agonist; pKi 7.5; human; PMID 31780677)
20. JK1 (agonist; pEC50 5.6; human; PMID 32235863)
21. NanoLuc R3/I5 chimera (agonist; human; PMID 30102931, 29770870, 38677442)
22. R3/I5 (agonist; pIC50 10.5; human; PMID 30604098)
23. R3/I5 (agonist, full agonist; pKi 8.9; human; PMID 17606621, 30604098)
24. R3/I5 (agonist, full agonist; pEC50 8.9; human; PMID 17606621)
25. WNN0109-C011 (agonist; pEC50 4.5; human; PMID 34946593)
26. [125I]INSL5 (human) (agonist, full agonist; pKd 8.6; human; PMID 15525639)
27. [125I]relaxin-3 (human) (agonist, full agonist; pKd 8.7-9.7; human; PMID 14522967)
28. [125I]relaxin-3-B/INSL5 A chimera (agonist; pKd 8.9; human; PMID 15465925)
29. analogue 13: B7-24 (agonist; pIC50 8.1; human; PMID 33335667)
30. compound 10d [PMID: 34855388] (agonist; pEC50 8.6; human; PMID 34855388)
31. compound 4 [PMID: 30824200] (agonist; pEC50 8.8; human; PMID 30824200)
32. compound 7a [PMID: 33730669] (agonist; pEC50 7.3; human; PMID 33730669)
33. europium-labelled mouse INSL5 (agonist; pKd 8.3; human; PMID 21866895)
34. europium-labelled mouse INSL5 (agonist, full agonist; pKd 8.6; mouse; PMID 24188028)
35. europium-labelled relaxin-3-B/INSL5 A chimera (agonist; pKd 8.3; human; PMID 21384867)
36. hINSL5: A8-21 (T15K) (agonist; pKi 7.5; human; PMID 26824523)
37. hINSL5: A8-21 (T9R) (agonist, full agonist; pIC50 7.7; human; PMID 26824523)
38. hINSL5: A8-21 (T9R) (agonist, full agonist; pKi 7.5; human; PMID 26824523)
39. minimised INSL5 analogue 7 (agonist, partial agonist; pIC50 7.4; human; PMID 24188028)
40. minimised INSL5 analogue 7 (agonist, partial agonist; pKi 6.3; human; PMID 24188028)
41. minimised relaxin-3 analogue 2 (agonist, full agonist; pIC50 7.7; human; PMID 22257012, 31780677)
42. minimised relaxin-3 analogue 2 (agonist, full agonist; pKi 7.1; human; PMID 22257012, 31780677)
43. relaxin-3 [RLN3] (agonist, full agonist; pEC50 8.7-9.7; human; PMID 18582868, 27888281)
44. relaxin-3 (B chain) [RLN3] (agonist, partial agonist; pEC50 7.0; human; PMID 14522967)
45. relaxin-3 (B chain) [RLN3] (agonist, partial agonist; pIC50 6.9-7.1; human; PMID 15525639, 14522967)
46. INSL5-A13NR (antagonist; pIC50 7.4; human; PMID 34661082)
47. INSL5-A13nRbW (antagonist; pKi 8.4; human; PMID 38679208)
48. R3(BΔ23-27)R/I5 chimeric peptide (antagonist; pIC50 8.0-8.6; human; PMID 17606621, 21384867)
49. minimised relaxin-3 analogue 3 (antagonist, selective; pIC50 6.6; human; PMID 22257012)
50. europium-labelled INSL5 (pKd 8.3; human; PMID 21384867)

Rank order of potency: INSL5 = relaxin-3 > relaxin-3 (B chain) (Human)
Rank order of potency: INSL5 = relaxin-3 > relaxin-3 (B chain) (Mouse)

Target: RXFP4
Family: Relaxin family peptide receptors
Genes: human RXFP4; mouse Rxfp4